KCNA4: innate immunity interactions
Curated in InnateDB. Organism: Homo sapiens.

ERBB2IP physically interacts with KCNA4 (physical interaction). peptide array, PMID 15123239; pull down, PMID 11278603; unspecified method, PMID 15123239